Equation: L-quinate + (E)-feruloyl-CoA = 4-O-feruloyl-D-quinate + CoA
Left side:
- L-quinate [(−)-quinate]: CHEBI:29751; formula C7H11O6, charge -1; SMILES O=C([O-])[C@]1(O)C[C@@H](O)[C@@H](O)[C@H](O)C1
- (E)-feruloyl-CoA [trans-feruloyl-CoA(4−)]: CHEBI:87305; formula C31H40N7O19P3S, charge -4; SMILES COc1cc(/C=C/C(=O)SCCNC(=O)CCNC(=O)[C@H](O)C(C)(C)COP(=O)([O-])OP(=O)([O-])OC[C@H]2O[C@@H](n3cnc4c(N)ncnc43)[C@H](O)[C@@H]2OP(=O)([O-])[O-])ccc1O
Right side:
- 4-O-feruloyl-D-quinate: CHEBI:60078; formula C17H19O9, charge -1; SMILES COc1cc(/C=C/C(=O)O[C@H]2[C@H](O)C[C@](O)(C(=O)[O-])C[C@H]2O)ccc1O
- CoA [coenzyme A(4−)]: CHEBI:57287; formula C21H32N7O16P3S, charge -4; SMILES CC(C)(COP(=O)([O-])OP(=O)([O-])OC[C@H]1O[C@@H](n2cnc3c(N)ncnc32)[C@H](O)[C@@H]1OP(=O)([O-])[O-])[C@@H](O)C(=O)NCCC(=O)NCCS
Reaction SMILES (left to right): O=C([O-])[C@]1(O)C[C@@H](O)[C@@H](O)[C@H](O)C1.COC1=C(O)C=CC(/C=C/C(=O)SCCNC(=O)CCNC(=O)[C@H](O)C(C)(C)COP(=O)([O-])OP(=O)([O-])OC[C@H]2O[C@@H](N3C=NC4=C3N=CN=C4N)[C@H](O)[C@@H]2OP(=O)([O-])[O-])=C1>>COC1=C(O)C=CC(/C=C/C(=O)O[C@H]2[C@H](O)C[C@](O)(C(=O)[O-])C[C@H]2O)=C1.CC(C)(COP(=O)([O-])OP(=O)([O-])OC[C@H]1O[C@@H](N2C=NC3=C2N=CN=C3N)[C@H](O)[C@@H]1OP(=O)([O-])[O-])[C@@H](O)C(=O)NCCC(=O)NCCS
Status: approved, chemically balanced.

Literature: PMID:3722170, PMID:16665274

Enzyme classification: EC 2.3.1.99, quinate O-hydroxycinnamoyltransferase
Gene Ontology function: GO:0047205 quinate O-hydroxycinnamoyltransferase activity
Cross-references: MetaCyc 2.3.1.99-RXN; KEGG R02195
Rhea entry RHEA:15021.
